A novel mitochondrially-targeted apocynin derivative prevents hyposmia and loss of motor function in the leucine-rich repeat kinase 2 (LRRK2R1441G) transgenic mouse model of Parkinson’s disease
A novel mitochondrially-targeted apocynin derivative prevents hyposmia and loss of motor function in the leucine-rich repeat kinase 2 (LRRK2R1441G) transgenic mouse model of Parkinson’s disease. Brian P. Dranka, et al. Neurosci Lett. ;583:159-164. PMC4253647, F2

. The synthetic pathway involved in the preparation of Mito-apocynin-C11.
